3-benzenesulfonyl-8-piperazin-1-ylquinoline
organism not stated, Comparative Toxicogenomics Database, MeSH C548140

Interactions in context:
- 3-benzenesulfonyl-8-piperazin-1-ylquinoline binds to and results in decreased activity of HTR6 protein (PMID 22029285)
